Rifampin (cpd04089) in ModelSEED biochemistry

formula C43H58N4O12, charge 0, mass 821.0; SMILES CO[C@H]1/C=C/O[C@@]2(C)Oc3c(C)c(O)c4c(O)c(c(/C=N/N5CCN(C)CC5)c(O)c4c3C2=O)NC(=O)/C(C)=C\C=C\[C@H](C)[C@H](O)[C@@H](C)[C@@H](O)[C@@H](C)[C@H](OC(C)=O)[C@@H]1C; InChIKey JQXXHWHPUNPDRT-WLSIYKJHSA-N

Synonyms: (2S,12Z,14E,16S,17S,18R,19R,20R,21S,22R,23S,24E)-21-acetoxy-6,9,17,19-tetrahydroxy-23-methoxy-2,4,12,16,18,20,22-heptamethyl-8-{(E)-[(4-methylpiperazin-4-ium-1-yl)imino]methyl}-1,11-dioxo-1,2-dihydro-2,7-(epoxypentadeca[1,11,13]trienoimino)naphtho[2,1-b]furan-5-olate; Rifampicin

KEGG C06688; ChEBI 71365; BiGG rfamp

Formed in:
- H+ [outside] + Rifampin [inside] <=> H+ [inside] + Rifampin [outside] (rxn50361)
- Rifampin [inside] <=> Rifampin [outside] (rxn50362)
Consumed in:
- NADPH + O2 + H+ + Rifampin => H2O + NADP + 2'-N-hydroxyrifampicin (rxn52317)
- NADH + O2 + H+ + Rifampin => H2O + NAD + 2'-N-hydroxyrifampicin (rxn52731)
- H2O + ATP + Rifampin => Phosphate + AMP + 2 H+ + 21-phosphorifampicin (rxn54072)
- NADPH + O2 + Rifampin => H2O + NADP + rifampicin ortho-naphthoquinone carboxamide (rxn54529)
- NADPH + Rifampin + FADH2-C4alpha-hydroperoxide <=> H2O + NADP + FADH2 + rifampicin hemiaminal (rxn54530)
- NADH + O2 + Rifampin => H2O + NAD + rifampicin ortho-naphthoquinone carboxamide (rxn54533)
- NADH + Rifampin + FADH2-C4alpha-hydroperoxide <=> H2O + NAD + FADH2 + rifampicin hemiaminal (rxn54534)